Transport systems of one family in the Transporter Classification Database (Putative transport proteins).

Uncharacterized membrane protein of 145 aas and 5 TMSs.
Example: UP of Candidatus Lokiarchaeota archaeon
Protein: KKK42434 - KKK42434.1 hypothetical protein Lokiarch_35100 - Lokiarchaeum sp. GC14_75 - 5 TMS

Uncharacterized membrane protein of 165 aas and 4 TMSs.
Example: UP of Candidatus Lokiarchaeota archaeon
Protein: KKK43502 - KKK43502.1 hypothetical protein Lokiarch_26370 - Lokiarchaeum sp. GC14_75 - 4 TMS

Uncharacterized membrane protein of 144 aas and 4 TMSs.
Example: UP of Candidatus Lokiarchaeota archaeon
Protein: TFG05967 - TFG05967.1 hypothetical protein EU536_00055 - Candidatus Lokiarchaeota archaeon - 4 TMS

Uncharacterized membrane protein of 140 aas and 4 TMSs.
Example: UP of Candidatus Lokiarchaeota archaeon
Protein: TFF85945 - TFF85945.1 hypothetical protein EU551_02980 - Candidatus Lokiarchaeota archaeon - 4 TMS

Uncharacterized protein of 470 aas and 8 TMSs in a 1 + 3 + 1 + 3 TMS arrangement including two repeat units of 4 TMSs each.
Example: UP of Candidatus Lokiarchaeota archaeon (microbial mat metagenome)
Protein: MBD3227917.1 - MAG: hypothetical protein GF329_06985 - Candidatus Lokiarchaeota archaeon - 8 TMS

The entry described above is The Lokiarchaeum-specific 4 TMS Membrane Protein (L4MP) Family (TC 9.B.336).